Jerby2010_Liver_Metabolism (BioModels MODEL1009150002): Fatty acid oxidation, peroxisome
Organism: an unnamed organism
17 reactions and 5 genes.

1. Beta oxidation of long chain fatty acid (FAOXC2452256x)
   CoA + H2O + NAD+ + O2 + tetracosapentaenoyl coenzyme A, n-6 → Acetyl-CoA + docosa-4,7,10,13,16-pentaenoyl coenzyme A + Hydrogen peroxide + H+ + NADH  (peroxisome)
   Genes: (3295.1 and 30.1 and 51.2) or (51.1 and 3295.1 and 30.1) or (30.1 and 51.2 and 1962.1) or (51.1 and 30.1 and 1962.1)

2. Beta oxidation of long chain fatty acid (FAOXC2252053x)
   CoA + docosa-4,7,10,13,16-pentaenoyl coenzyme A + H2O + NAD+ + O2 → Acetyl-CoA + Hydrogen peroxide + H+ + NADH + timnodonyl coenzyme A  (peroxisome)
   Genes: (51.1 and 3295.1 and 30.1) or (30.1 and 51.2 and 1962.1) or (51.1 and 30.1 and 1962.1) or (3295.1 and 30.1 and 51.2)

3. Beta oxidation of long chain fatty acid (FAOXC2051843x)
   CoA + H2O + NAD+ + timnodonyl coenzyme A → Acetyl-CoA + H+ + NADH + stearidonyl coenzyme A  (peroxisome)
   Genes: (30.1 and 51.2 and 1962.1) or (51.1 and 3295.1 and 30.1) or (51.1 and 30.1 and 1962.1) or (3295.1 and 30.1 and 51.2)

4. Beta oxidation of long chain fatty acid (FAOXC18480x)
   5 CoA + 5 H2O + 5 NAD+ + O2 + stearidonyl coenzyme A → 5 Acetyl-CoA + Hydrogen peroxide + 5 H+ + 5 NADH + Octanoyl-CoA (n-C8:0CoA)  (peroxisome)
   Genes: (51.1 and 3295.1 and 30.1) or (30.1 and 51.2 and 1962.1) or (51.1 and 30.1 and 1962.1) or (3295.1 and 30.1 and 51.2)

5. Beta oxidation of long chain fatty acid (FAOXC2251836x)
   2 CoA + docosa-4,7,10,13,16-pentaenoyl coenzyme A + 2 H2O + 2 NAD+ → 2 Acetyl-CoA + 2 H+ + gamma-linolenoyl-CoA + 2 NADH  (peroxisome)
   Genes: (3295.1 and 30.1 and 51.2) or (51.1 and 30.1 and 1962.1) or (51.1 and 3295.1 and 30.1) or (30.1 and 51.2 and 1962.1)

6. Beta oxidation of long chain fatty acid (FAOXC183806x)
   5 CoA + 5 H2O + gamma-linolenoyl-CoA + 5 NAD+ + 2 O2 → 5 Acetyl-CoA + 2 Hydrogen peroxide + 5 H+ + 5 NADH + Octanoyl-CoA (n-C8:0CoA)  (peroxisome)
   Genes: (3295.1 and 30.1 and 51.2) or (30.1 and 51.2 and 1962.1) or (51.1 and 3295.1 and 30.1) or (51.1 and 30.1 and 1962.1)

7. Beta oxidation of long chain fatty acid (FAOXC2442246x)
   CoA + H2O + NAD+ + O2 + tetracosatetraenoyl coenzyme A → Acetyl-CoA + adrenyl coenzyme A + Hydrogen peroxide + H+ + NADH  (peroxisome)
   Genes: (51.1 and 3295.1 and 30.1) or (51.1 and 30.1 and 1962.1) or (30.1 and 51.2 and 1962.1) or (3295.1 and 30.1 and 51.2)

8. Beta oxidation of long chain fatty acid (FAOXC2242046x)
   adrenyl coenzyme A + CoA + H2O + NAD+ + O2 → Acetyl-CoA + C20:4-CoA + Hydrogen peroxide + H+ + NADH  (peroxisome)
   Genes: (3295.1 and 30.1 and 51.2) or (51.1 and 30.1 and 1962.1) or (30.1 and 51.2 and 1962.1) or (51.1 and 3295.1 and 30.1)

9. Beta oxidation of long chain fatty acid (FAOXC241181x)
   3 CoA + 3 H2O + 3 NAD+ + nervonyl coenzyme A + 3 O2 → 3 Acetyl-CoA + 3 Hydrogen peroxide + 3 H+ + 3 NADH + Octadecenoyl-CoA (n-C18:1CoA)  (peroxisome)
   Genes: (3295.1 and 30.1 and 51.2) or (51.1 and 30.1 and 1962.1) or (51.1 and 3295.1 and 30.1) or (30.1 and 51.2 and 1962.1)

10. Beta oxidation of long chain fatty acid (FAOXC260240x)
   CoA + H2O + Hexacosanoyl-CoA (n-C26:0CoA) + NAD+ + O2 → Acetyl-CoA + Hydrogen peroxide + H+ + lignocericyl coenzyme A + NADH  (peroxisome)
   Genes: (3295.1 and 30.1 and 51.2) or (51.1 and 30.1 and 1962.1) or (51.1 and 3295.1 and 30.1) or (30.1 and 51.2 and 1962.1)

11. Beta oxidation of long chain fatty acid (FAOXC240200x)
   2 CoA + 2 H2O + lignocericyl coenzyme A + 2 NAD+ + 2 O2 → 2 Acetyl-CoA + arachidyl coenzyme A + 2 Hydrogen peroxide + 2 H+ + 2 NADH  (peroxisome)
   Genes: (51.1 and 3295.1 and 30.1) or (30.1 and 51.2 and 1962.1) or (51.1 and 30.1 and 1962.1) or (3295.1 and 30.1 and 51.2)

12. Beta oxidation of long chain fatty acid (FAOXC200180x)
   arachidyl coenzyme A + CoA + H2O + NAD+ + O2 → Acetyl-CoA + Hydrogen peroxide + H+ + NADH + Stearoyl-CoA (n-C18:0CoA)  (peroxisome)
   Genes: (3295.1 and 30.1 and 51.2) or (51.1 and 30.1 and 1962.1) or (51.1 and 3295.1 and 30.1) or (30.1 and 51.2 and 1962.1)

13. Beta oxidation of long chain fatty acid (FAOXC180x)
   CoA + H2O + NAD+ + O2 + Stearoyl-CoA (n-C18:0CoA) → Acetyl-CoA + Hydrogen peroxide + H+ + NADH + Palmitoyl-CoA (n-C16:0CoA)  (peroxisome)
   Genes: (51.1 and 3295.1 and 30.1) or (51.1 and 30.1 and 1962.1) or (30.1 and 51.2 and 1962.1) or (3295.1 and 30.1 and 51.2)

14. Beta oxidation of long chain fatty acid (FAOXC16080x)
   4 CoA + 4 H2O + 4 NAD+ + 4 O2 + Palmitoyl-CoA (n-C16:0CoA) → 4 Acetyl-CoA + 4 Hydrogen peroxide + 4 H+ + 4 NADH + Octanoyl-CoA (n-C8:0CoA)  (peroxisome)
   Genes: (51.1 and 3295.1 and 30.1) or (51.1 and 30.1 and 1962.1) or (30.1 and 51.2 and 1962.1) or (3295.1 and 30.1 and 51.2)

15. Beta oxidation of long chain fatty acid (FAOXC246226x)
   CoA + H2O + NAD+ + O2 + tetracosahexaenoyl coenzyme A → Acetyl-CoA + cervonyl coenzyme A + Hydrogen peroxide + H+ + NADH  (peroxisome)
   Genes: (3295.1 and 30.1 and 51.2) or (51.1 and 3295.1 and 30.1) or (30.1 and 51.2 and 1962.1) or (51.1 and 30.1 and 1962.1)

16. Beta oxidation of long chain fatty acid (FAOXC226205x)
   cervonyl coenzyme A + CoA + H2O + NAD+ → Acetyl-CoA + H+ + NADH + timnodonyl coenzyme A  (peroxisome)
   Genes: (3295.1 and 30.1 and 51.2) or (51.1 and 3295.1 and 30.1) or (30.1 and 51.2 and 1962.1) or (51.1 and 30.1 and 1962.1)

17. Beta oxidation of long chain fatty acid (FAOXC2452253x)
   CoA + H2O + NAD+ + O2 + tetracosapentaenoyl coenzyme A, n-3 → Acetyl-CoA + clupanodonyl CoA + Hydrogen peroxide + H+ + NADH  (peroxisome)
   Genes: (3295.1 and 30.1 and 51.2) or (30.1 and 51.2 and 1962.1) or (51.1 and 30.1 and 1962.1) or (51.1 and 3295.1 and 30.1)

Genes: 3295.1, 30.1, 51.2, 51.1, 1962.1